2 reactions in ModelSEED biochemistry, ordered through shared intermediates.

1. Aspartate--tRNA ligase (rxn26753): ATP + L-Aspartate + ASN-tRNAs <=> PPi + AMP + H+ + L-aspartyl-tRNAAsn. EC 6.1.1.-
2. Asn-tRNAAsn:L-glutamine amido-ligase (ADP-forming) (rxn19013): H2O + ATP + L-Glutamine + L-aspartyl-tRNAAsn <=> ADP + Phosphate + L-Glutamate + 2 H+ + Charged-ASN-tRNAs. EC 6.3.5.-, 6.3.5.6

Name of this MetaCyc pathway: L-asparagine biosynthesis III (tRNA-dependent)
Classes: L-asparagine Biosynthesis; Aminoacyl-tRNA Charging; Proteinogenic Amino Acid Biosynthesis; Amino Acid Biosynthesis